microRNA: hsa-miR-4472
Species: Homo sapiens
Database: miRTarBase
Content: experimentally tested microRNA to target interactions; genes are those of the organism named

Weak evidence from HITS-CLIP, PMID 19536157 (6):
ELN, SLFN12, SCRT1, MAPK8IP2, MAZ, SDK2

Weak evidence from HITS-CLIP, PMID 23313552 (3):
ATXN2 FOLR1 PPP1R10

Weak evidence from HITS-CLIP, PMID 23824327 (8):
- ACOX1 (acyl-CoA oxidase 1)
- KLHL12 (kelch like family member 12)
- WNT16 (Wnt family member 16)
- HSPA14 (heat shock protein family A (Hsp70) member 14)
- TRMT9B (tRNA methyltransferase 9B (putative))
- TXNL4B (thioredoxin like 4B)
- TXNRD3 (thioredoxin reductase 3)
- ZNF701 (zinc finger protein 701)

Weak evidence from HITS-CLIP, PMID 24906430 (3):
PYGO1, SPRY4, EP300

Weak evidence from HITS-CLIP, PMID 27418678 (3):
MAF, AMPD3, ZC3H12D

Weak evidence from HITS-CLIP, PMID 28735896 (1):
MRNIP

Weak evidence from PAR-CLIP, PMID 20371350 (6):
- ANKRD13B (ankyrin repeat domain 13B)
- KDM6B (lysine demethylase 6B)
- PEG10 (paternally expressed 10)
- PRELP (proline and arginine rich end leucine rich repeat protein)
- RPP25 (ribonuclease P/MRP subunit p25)
- VPS37D (VPS37D subunit of ESCRT-I)

Weak evidence from PAR-CLIP, PMID 21572407 (2):
- RIMOC1 (RAB7A interacting MON1-CCZ1 complex subunit 1)
- TJAP1 (tight junction associated protein 1)

Weak evidence from PAR-CLIP, PMID 22100165 (1):
- CBARP (CACN subunit beta associated regulatory protein)

Weak evidence from PAR-CLIP, PMID 22291592 (1):
PADI1

Weak evidence from PAR-CLIP, PMID 23446348 (7):
- DFFA (DNA fragmentation factor subunit alpha)
- GDI1 (GDP dissociation inhibitor 1)
- HNRNPA0 (heterogeneous nuclear ribonucleoprotein A0)
- KCNE3 (potassium voltage-gated channel subfamily E regulatory subunit 3)
- NACC2 (NACC family member 2)
- ZBTB47 (zinc finger and BTB domain containing 47)
- ZNF799 (zinc finger protein 799)

Weak evidence from PAR-CLIP, PMID 23592263 (90):
- GPAT4 (glycerol-3-phosphate acyltransferase 4)
- MIDN (midnolin)
- RGP1 (RGP1 partner of RAB6A GEF complex)
- MEX3A (mex-3 RNA binding family member A)
- CAMK2A (calcium/calmodulin dependent protein kinase II alpha)
- TMEM50A (transmembrane protein 50A)
- LRP3 (LDL receptor related protein 3)
- BCL7A (BAF chromatin remodeling complex subunit BCL7A)
- PLA2G2C (phospholipase A2 group IIC)
- NAA50 (N-alpha-acetyltransferase 50, NatE catalytic subunit)
- IGFBP4 (insulin like growth factor binding protein 4)
- PIN1 (peptidylprolyl cis/trans isomerase, NIMA-interacting 1)
- QSOX2 (quiescin sulfhydryl oxidase 2)
- RPS6KA4 (ribosomal protein S6 kinase A4)
- SIX5 (SIX homeobox 5)
- TXLNA (taxilin alpha)
- ASCL2 (achaete-scute family bHLH transcription factor 2)
- PLEC (plectin)
- PEDS1-UBE2V1 (PEDS1-UBE2V1 readthrough)
- SLC35H1 (solute carrier family 35 member H1)
- PLEKHA3 (pleckstrin homology domain containing A3)
- ABCC6 (ATP binding cassette subfamily C member 6)
- TEX261 (testis expressed 261)
- PIEZO1 (piezo type mechanosensitive ion channel component 1 (Er blood group))
- LAMC1 (laminin subunit gamma 1)
- THSD4 (thrombospondin type 1 domain containing 4)
- TBC1D28 (TBC1 domain family member 28)
- DDA1 (DET1 and DDB1 associated 1)
- RAB15 (RAB15, member RAS oncogene family)
- TM9SF3 (transmembrane 9 superfamily member 3)
- RICTOR (RPTOR independent companion of MTOR complex 2)
- PRRC2B (proline rich coiled-coil 2B)
- RCE1 (Ras converting CAAX endopeptidase 1)
- STOML3 (stomatin like 3)
- B4GALT5 (beta-1,4-galactosyltransferase 5)
- PKNOX2 (PBX/knotted 1 homeobox 2)
- RREB1 (ras responsive element binding protein 1)
- COX10 (cytochrome c oxidase assembly factor heme A:farnesyltransferase COX10)
- FOSL1 (FOS like 1, AP-1 transcription factor subunit)
- NDOR1 (NADPH dependent diflavin oxidoreductase 1)
- PKM (pyruvate kinase M1/2)
- CALR (calreticulin)
- PEDS1 (plasmanylethanolamine desaturase 1)
- VSIR (V-set immunoregulatory receptor)
- FSTL4 (follistatin like 4)
- GXYLT2 (glucoside xylosyltransferase 2)
- SIX3 (SIX homeobox 3)
- HEMK1 (HemK methyltransferase 1, mitochondrial release factors N(5)-glutamine)
- CCNY (cyclin Y)
- CAPN15 (calpain 15)
- GRINA (glutamate ionotropic receptor NMDA type subunit associated protein 1)
- STMN3 (stathmin 3)
- SPATA6 (spermatogenesis associated 6)
- MTHFR (methylenetetrahydrofolate reductase)
- SUMO1 (small ubiquitin like modifier 1)
- SLC4A2 (solute carrier family 4 member 2)
- KMT2D (lysine methyltransferase 2D)
- FEM1A (fem-1 homolog A)
- DLGAP3 (DLG associated protein 3)
- HDGF (heparin binding growth factor)
- UBE2V1 (ubiquitin conjugating enzyme E2 V1)
- GATAD2A (GATA zinc finger domain containing 2A)
- CHAC1 (ChaC glutathione specific gamma-glutamylcyclotransferase 1)
- MID1IP1 (MID1 interacting protein 1)
- CYP2W1 (cytochrome P450 family 2 subfamily W member 1)
- DDX6 (DEAD-box helicase 6)
- MTHFD2 (methylenetetrahydrofolate dehydrogenase (NADP+ dependent) 2, methenyltetrahydrofolate cyclohydrolase)
- B3GALNT2 (beta-1,3-N-acetylgalactosaminyltransferase 2)
- PTPRF (protein tyrosine phosphatase receptor type F)
- MYH11 (myosin heavy chain 11)
- CSTF2 (cleavage stimulation factor subunit 2)
- FASTK (Fas activated serine/threonine kinase)
- GFER (growth factor, augmenter of liver regeneration)
- SUV39H1 (SUV39H1 histone lysine methyltransferase)
- BRPF1 (bromodomain and PHD finger containing 1)
- ZNF385A (zinc finger protein 385A)
- DYRK2 (dual specificity tyrosine phosphorylation regulated kinase 2)
- FARSA (phenylalanyl-tRNA synthetase subunit alpha)
- FGFR4 (fibroblast growth factor receptor 4)
- RHOXF2B (Rhox homeobox family member 2B)
- SF3B3 (splicing factor 3b subunit 3)
- POLD3 (DNA polymerase delta 3, accessory subunit)
- DDX39B (DExD-box helicase 39B)
- SHOC2 (SHOC2 leucine rich repeat scaffold protein)
- RUSF1 (RUS family member 1)
- SETD1B (SET domain containing 1B, histone lysine methyltransferase)
- GNB2 (G protein subunit beta 2)
- EFNA3 (ephrin A3)
- MEF2D (myocyte enhancer factor 2D)
- NACC1 (nucleus accumbens associated 1)

Weak evidence from PAR-CLIP, PMID 24398324 (1):
CREB3L2

Weak evidence from PAR-CLIP, PMID 26701625 (43):
SENP2 TCF3 AP2M1 UBE2Z PRSS8 NLE1 UBL5 DCAKD TMEM54 ATPAF1 TFAP4 SMTN ONECUT3 PLEKHM1 SFN MSN CD276 FBXL18 ZC3H7B ZBTB46 MAP4 EFNB1 CNOT12 CASTOR2 PLD3
PHLDA3 DGCR8 CNBP SLC25A23 SIN3A SMOX E2F4 NAB2 PTPN6 HLA-C PFN1 MAP1S PSAP ARL4C USP12 CTXN1 DOT1L ZFP36

Weak evidence from PAR-CLIP, PMID 27292025 (4):
RNF40, SLC10A3, TLN1, TMEM184B
